41884, stress enhanced protein 2 (Arabidopsis thaliana)
=======================================================

Lipid-related gene in the LIPID MAPS Proteome Database (LMP011320). Gene ID 816733. UniProt Q9SJ02.

Synonyms: F7D8.29; F7D8_29; SEP2; stress enhanced protein 2
Alternate names: stress enhanced protein 2
Summary: stress enhanced protein 2 (SEP2) chlorophyll a/b-binding protein
Function: May be involved in non-photochemical quenching, a process maintains the balance between dissipation and utilization of light energy to minimize generation of oxidizing molecules, thereby protecting the plant against photo-oxidative damage. {ECO:0000250}.
Induction: Present at low levels under low light conditions, but accumulates under high-intensity light. Induced by UV-A illumination. Fades out upon wounding. {ECO:0000269 PubMed:10725357}.
Similarity: Belongs to the ELIP/psbS family. {ECO:0000305}.
Subcellular Location: Plastid, chloroplast thylakoid membrane {ECO:0000269 PubMed:10725357}; Multi-pass membrane protein {ECO:0000269 PubMed:10725357}.
GO function: chlorophyll binding (ISS)
GO process: cellular response to UV-A (IEP); cellular response to high light intensity (IEP); photosynthesis, light harvesting (ISS); response to wounding (IEP)
GO component: chloroplast thylakoid membrane (IDA); integral component of membrane (IEA); photosystem II (IEA)